Subunit: H4C4 (part 5 of 5)
Organism: Homo sapiens

Complexes listed under this subunit:
1. Nucleosome: H2BC17, H4C1, H3-3A, H2AC18 [SIGNOR]
2. Nucleosome: H2BC17, H4C1, H3-3A, H2AC25 [SIGNOR]
3. Nucleosome: H2BC17, H4C1, H3-3A, H2AC21 [SIGNOR]
4. Nucleosome: H2BC17, H4C1, H3-3A, H2AC12 [SIGNOR]
5. Nucleosome: H2BC17, H4C1, H3-3A, H2AC14 [SIGNOR]
6. Nucleosome: H2AC11, H2BC17, H4C1, H3C15 [SIGNOR]
7. Nucleosome: H2BC17, H4C1, H2AC20, H3C15 [SIGNOR]
8. Nucleosome: H2BC17, H4C1, H2AC18, H3C15 [SIGNOR]
9. Nucleosome: H2BC17, H4C1, H3C15, H2AC25 [SIGNOR]
10. Nucleosome: H2BC17, H4C1, H3C15, H2AC21 [SIGNOR]
11. Nucleosome: H2BC17, H4C1, H3C15, H2AC12 [SIGNOR]
12. Nucleosome: H2BC17, H4C1, H3C15, H2AC14 [SIGNOR]
13. Nucleosome: H2AC11, H3Y1, H2BC12L, H4C1 [SIGNOR]
14. Nucleosome: H3Y1, H2BC12L, H4C1, H2AC20 [SIGNOR]
15. Nucleosome: H3Y1, H2BC12L, H4C1, H2AC18 [SIGNOR]
16. Nucleosome: H3Y1, H2BC12L, H4C1, H2AC25 [SIGNOR]
17. Nucleosome: H3Y1, H2BC12L, H4C1, H2AC21 [SIGNOR]
18. Nucleosome: H3Y1, H2BC12L, H4C1, H2AC12 [SIGNOR]
19. Nucleosome: H3Y1, H2BC12L, H4C1, H2AC14 [SIGNOR]
20. Nucleosome: H2AC11, H3Y2, H2BC12L, H4C1 [SIGNOR]
21. Nucleosome: H3Y2, H2BC12L, H4C1, H2AC20 [SIGNOR]
22. Nucleosome: H3Y2, H2BC12L, H4C1, H2AC18 [SIGNOR]
23. Nucleosome: H3Y2, H2BC12L, H4C1, H2AC25 [SIGNOR]
24. Nucleosome: H3Y2, H2BC12L, H4C1, H2AC21 [SIGNOR]
25. Nucleosome: H3Y2, H2BC12L, H4C1, H2AC12 [SIGNOR]
26. Nucleosome: H3Y2, H2BC12L, H4C1, H2AC14 [SIGNOR]
27. Nucleosome: H2AC11, H2BC12L, H4C1, H3C1 [SIGNOR]
28. Nucleosome: H2BC12L, H4C1, H3C1, H2AC20 [SIGNOR]
29. Nucleosome: H2BC12L, H4C1, H3C1, H2AC18 [SIGNOR]
30. Nucleosome: H2BC12L, H4C1, H3C1, H2AC25 [SIGNOR]
31. Nucleosome: H2BC12L, H4C1, H3C1, H2AC21 [SIGNOR]
32. Nucleosome: H2BC12L, H4C1, H3C1, H2AC12 [SIGNOR]
33. Nucleosome: H2BC12L, H4C1, H3C1, H2AC14 [SIGNOR]
34. Nucleosome: H2AC4, H2BC12L, H4C1, H3-3A [SIGNOR]
35. Nucleosome: H2AZ1, H2BC12L, H4C1, H3-3A [SIGNOR]
36. Nucleosome: H2AB1, H2BC12L, H4C1, H3-3A [SIGNOR]
37. Nucleosome: H2AB2, H2BC12L, H4C1, H3-3A [SIGNOR]
38. Nucleosome: H2AC7, H2BC12L, H4C1, H3-3A [SIGNOR]
39. Nucleosome: H2BC12L, H4C1, H3-3A, H2AZ2 [SIGNOR]
40. Nucleosome: H2BC12L, H4C1, H3-3A, H2AC6 [SIGNOR]
41. Nucleosome: H2BC12L, H4C1, H3-3A, H2AC1 [SIGNOR]
42. Nucleosome: H2AC11, H2BC12L, H4C1, H3-4 [SIGNOR]
43. Nucleosome: H2BC12L, H4C1, H3-4, H2AC20 [SIGNOR]
44. Nucleosome: H2BC12L, H4C1, H3-4, H2AC18 [SIGNOR]
45. Nucleosome: H2BC12L, H4C1, H3-4, H2AC25 [SIGNOR]
46. Nucleosome: H2BC12L, H4C1, H3-4, H2AC21 [SIGNOR]
47. Nucleosome: H2BC12L, H4C1, H3-4, H2AC12 [SIGNOR]
48. Nucleosome: H2BC12L, H4C1, H3-4, H2AC14 [SIGNOR]
49. Nucleosome: H2AC11, H2BC12L, H4C1, H3-7 [SIGNOR]
50. Nucleosome: H2BC12L, H4C1, H2AC20, H3-7 [SIGNOR]
51. Nucleosome: H2BC12L, H4C1, H3-7, H2AC18 [SIGNOR]
52. Nucleosome: H2BC12L, H4C1, H3-7, H2AC25 [SIGNOR]
53. Nucleosome: H2BC12L, H4C1, H3-7, H2AC21 [SIGNOR]
54. Nucleosome: H2BC12L, H4C1, H3-7, H2AC12 [SIGNOR]
55. Nucleosome: H2BC12L, H4C1, H3-7, H2AC14 [SIGNOR]
56. Nucleosome: H2AC11, H2BC12L, H4C1, H3-5 [SIGNOR]
57. Nucleosome: H2BC12L, H4C1, H2AC20, H3-5 [SIGNOR]
58. Nucleosome: H2BC12L, H4C1, H2AC18, H3-5 [SIGNOR]
59. Nucleosome: H2BC12L, H4C1, H3-5, H2AC25 [SIGNOR]
60. Nucleosome: H2BC12L, H4C1, H3-5, H2AC21 [SIGNOR]
61. Nucleosome: H2BC12L, H4C1, H3-5, H2AC12 [SIGNOR]
62. Nucleosome: H2BC12L, H4C1, H3-5, H2AC14 [SIGNOR]
63. Nucleosome: H2AC4, H2BC12L, H4C1, H3C15 [SIGNOR]
64. Nucleosome: H2AZ1, H2BC12L, H4C1, H3C15 [SIGNOR]
65. Nucleosome: H2AB1, H2BC12L, H4C1, H3C15 [SIGNOR]
66. Nucleosome: H2AB2, H2BC12L, H4C1, H3C15 [SIGNOR]
67. Nucleosome: H2AC7, H2BC12L, H4C1, H3C15 [SIGNOR]
68. Nucleosome: H2BC12L, H4C1, H3C15, H2AZ2 [SIGNOR]
69. Nucleosome: H2BC12L, H4C1, H3C15, H2AC6 [SIGNOR]
70. Nucleosome: H2BC12L, H4C1, H3C15, H2AC1 [SIGNOR]
71. Nucleosome: H2AC11, H4C1, H3-3A, H2BC21 [SIGNOR]
72. Nucleosome: H4C1, H3-3A, H2AC20, H2BC21 [SIGNOR]
73. Nucleosome: H4C1, H3-3A, H2BC21, H2AC18 [SIGNOR]
74. Nucleosome: H4C1, H3-3A, H2BC21, H2AC25 [SIGNOR]
75. Nucleosome: H4C1, H3-3A, H2BC21, H2AC21 [SIGNOR]
76. Nucleosome: H4C1, H3-3A, H2BC21, H2AC12 [SIGNOR]
77. Nucleosome: H4C1, H3-3A, H2BC21, H2AC14 [SIGNOR]
78. Nucleosome: H2AC11, H4C1, H2BC21, H3C15 [SIGNOR]
79. Nucleosome: H4C1, H2AC20, H2BC21, H3C15 [SIGNOR]
80. Nucleosome: H4C1, H2BC21, H2AC18, H3C15 [SIGNOR]
81. Nucleosome: H4C1, H2BC21, H3C15, H2AC25 [SIGNOR]
82. Nucleosome: H4C1, H2BC21, H3C15, H2AC21 [SIGNOR]
83. Nucleosome: H4C1, H2BC21, H3C15, H2AC12 [SIGNOR]
84. Nucleosome: H4C1, H2BC21, H3C15, H2AC14 [SIGNOR]
85. Nucleosome: H2AC11, H4C1, H3-3A, H2BC18 [SIGNOR]
86. Nucleosome: H4C1, H3-3A, H2AC20, H2BC18 [SIGNOR]
87. Nucleosome: H4C1, H3-3A, H2BC18, H2AC18 [SIGNOR]
88. Nucleosome: H4C1, H3-3A, H2BC18, H2AC25 [SIGNOR]
89. Nucleosome: H4C1, H3-3A, H2BC18, H2AC21 [SIGNOR]
90. Nucleosome: H4C1, H3-3A, H2BC18, H2AC12 [SIGNOR]
91. Nucleosome: H4C1, H3-3A, H2BC18, H2AC14 [SIGNOR]
92. Nucleosome: H2AC11, H4C1, H2BC18, H3C15 [SIGNOR]
93. Nucleosome: H4C1, H2AC20, H2BC18, H3C15 [SIGNOR]
94. Nucleosome: H4C1, H2BC18, H2AC18, H3C15 [SIGNOR]
95. Nucleosome: H4C1, H2BC18, H3C15, H2AC25 [SIGNOR]
96. Nucleosome: H4C1, H2BC18, H3C15, H2AC21 [SIGNOR]
97. Nucleosome: H4C1, H2BC18, H3C15, H2AC12 [SIGNOR]
98. Nucleosome: H4C1, H2BC18, H3C15, H2AC14 [SIGNOR]
99. Nucleosome: H2AC11, H3Y1, H4C1, H2BC20P [SIGNOR]
100. Nucleosome: H3Y1, H4C1, H2AC20, H2BC20P [SIGNOR]
101. Nucleosome: H3Y1, H4C1, H2BC20P, H2AC18 [SIGNOR]
102. Nucleosome: H3Y1, H4C1, H2BC20P, H2AC25 [SIGNOR]
103. Nucleosome: H3Y1, H4C1, H2BC20P, H2AC21 [SIGNOR]
104. Nucleosome: H3Y1, H4C1, H2BC20P, H2AC12 [SIGNOR]
105. Nucleosome: H3Y1, H4C1, H2BC20P, H2AC14 [SIGNOR]
106. Nucleosome: H2AC11, H3Y2, H4C1, H2BC20P [SIGNOR]
107. Nucleosome: H3Y2, H4C1, H2AC20, H2BC20P [SIGNOR]
108. Nucleosome: H3Y2, H4C1, H2BC20P, H2AC18 [SIGNOR]
109. Nucleosome: H3Y2, H4C1, H2BC20P, H2AC25 [SIGNOR]
110. Nucleosome: H3Y2, H4C1, H2BC20P, H2AC21 [SIGNOR]
111. Nucleosome: H3Y2, H4C1, H2BC20P, H2AC12 [SIGNOR]
112. Nucleosome: H3Y2, H4C1, H2BC20P, H2AC14 [SIGNOR]
113. Nucleosome: H2AC11, H4C1, H3C1, H2BC20P [SIGNOR]
114. Nucleosome: H4C1, H3C1, H2AC20, H2BC20P [SIGNOR]
115. Nucleosome: H4C1, H3C1, H2BC20P, H2AC18 [SIGNOR]
116. Nucleosome: H4C1, H3C1, H2BC20P, H2AC25 [SIGNOR]
117. Nucleosome: H4C1, H3C1, H2BC20P, H2AC21 [SIGNOR]
118. Nucleosome: H4C1, H3C1, H2BC20P, H2AC12 [SIGNOR]
119. Nucleosome: H4C1, H3C1, H2BC20P, H2AC14 [SIGNOR]
120. Nucleosome: H2AC4, H4C1, H3-3A, H2BC20P [SIGNOR]
121. Nucleosome: H2AZ1, H4C1, H3-3A, H2BC20P [SIGNOR]
122. Nucleosome: H2AB1, H4C1, H3-3A, H2BC20P [SIGNOR]
123. Nucleosome: H2AB2, H4C1, H3-3A, H2BC20P [SIGNOR]
124. Nucleosome: H2AC7, H4C1, H3-3A, H2BC20P [SIGNOR]
125. Nucleosome: H4C1, H3-3A, H2BC20P, H2AZ2 [SIGNOR]
126. Nucleosome: H4C1, H3-3A, H2BC20P, H2AC6 [SIGNOR]
127. Nucleosome: H4C1, H3-3A, H2BC20P, H2AC1 [SIGNOR]
128. Nucleosome: H2AC11, H4C1, H3-4, H2BC20P [SIGNOR]
129. Nucleosome: H4C1, H3-4, H2AC20, H2BC20P [SIGNOR]
130. Nucleosome: H4C1, H3-4, H2BC20P, H2AC18 [SIGNOR]
131. Nucleosome: H4C1, H3-4, H2BC20P, H2AC25 [SIGNOR]
132. Nucleosome: H4C1, H3-4, H2BC20P, H2AC21 [SIGNOR]
133. Nucleosome: H4C1, H3-4, H2BC20P, H2AC12 [SIGNOR]
134. Nucleosome: H4C1, H3-4, H2BC20P, H2AC14 [SIGNOR]
135. Nucleosome: H2AC11, H4C1, H3-7, H2BC20P [SIGNOR]
136. Nucleosome: H4C1, H2AC20, H3-7, H2BC20P [SIGNOR]
137. Nucleosome: H4C1, H3-7, H2BC20P, H2AC18 [SIGNOR]
138. Nucleosome: H4C1, H3-7, H2BC20P, H2AC25 [SIGNOR]
139. Nucleosome: H4C1, H3-7, H2BC20P, H2AC21 [SIGNOR]
140. Nucleosome: H4C1, H3-7, H2BC20P, H2AC12 [SIGNOR]
141. Nucleosome: H4C1, H3-7, H2BC20P, H2AC14 [SIGNOR]
142. Nucleosome: H2AC11, H4C1, H2BC20P, H3-5 [SIGNOR]
143. Nucleosome: H4C1, H2AC20, H2BC20P, H3-5 [SIGNOR]
144. Nucleosome: H4C1, H2BC20P, H2AC18, H3-5 [SIGNOR]
145. Nucleosome: H4C1, H2BC20P, H3-5, H2AC25 [SIGNOR]
146. Nucleosome: H4C1, H2BC20P, H3-5, H2AC21 [SIGNOR]
147. Nucleosome: H4C1, H2BC20P, H3-5, H2AC12 [SIGNOR]
148. Nucleosome: H4C1, H2BC20P, H3-5, H2AC14 [SIGNOR]
149. Nucleosome: H2AC4, H4C1, H2BC20P, H3C15 [SIGNOR]
150. Nucleosome: H2AZ1, H4C1, H2BC20P, H3C15 [SIGNOR]
151. Nucleosome: H2AB1, H4C1, H2BC20P, H3C15 [SIGNOR]
152. Nucleosome: H2AB2, H4C1, H2BC20P, H3C15 [SIGNOR]
153. Nucleosome: H2AC7, H4C1, H2BC20P, H3C15 [SIGNOR]
154. Nucleosome: H4C1, H2BC20P, H3C15, H2AZ2 [SIGNOR]
155. Nucleosome: H4C1, H2BC20P, H3C15, H2AC6 [SIGNOR]
156. Nucleosome: H4C1, H2BC20P, H3C15, H2AC1 [SIGNOR]
157. Nucleosome: H2AC11, H4C1, H3-3A, H2BC26 [SIGNOR]
158. Nucleosome: H4C1, H3-3A, H2AC20, H2BC26 [SIGNOR]
159. Nucleosome: H4C1, H3-3A, H2AC18, H2BC26 [SIGNOR]
160. Nucleosome: H4C1, H3-3A, H2AC25, H2BC26 [SIGNOR]
161. Nucleosome: H4C1, H3-3A, H2AC21, H2BC26 [SIGNOR]
162. Nucleosome: H4C1, H3-3A, H2BC26, H2AC12 [SIGNOR]
163. Nucleosome: H4C1, H3-3A, H2BC26, H2AC14 [SIGNOR]
164. Nucleosome: H2AC11, H4C1, H3C15, H2BC26 [SIGNOR]
165. Nucleosome: H4C1, H2AC20, H3C15, H2BC26 [SIGNOR]
166. Nucleosome: H4C1, H2AC18, H3C15, H2BC26 [SIGNOR]
167. Nucleosome: H4C1, H3C15, H2AC25, H2BC26 [SIGNOR]
168. Nucleosome: H4C1, H3C15, H2AC21, H2BC26 [SIGNOR]
169. Nucleosome: H4C1, H3C15, H2BC26, H2AC12 [SIGNOR]
170. Nucleosome: H4C1, H3C15, H2BC26, H2AC14 [SIGNOR]
171. Nucleosome: H2AC11, H4C1, H3-3A, H2BC15 [SIGNOR]
172. Nucleosome: H4C1, H3-3A, H2AC20, H2BC15 [SIGNOR]
173. Nucleosome: H4C1, H3-3A, H2AC18, H2BC15 [SIGNOR]
174. Nucleosome: H4C1, H3-3A, H2AC25, H2BC15 [SIGNOR]
175. Nucleosome: H4C1, H3-3A, H2AC21, H2BC15 [SIGNOR]
176. Nucleosome: H4C1, H3-3A, H2AC12, H2BC15 [SIGNOR]
177. Nucleosome: H4C1, H3-3A, H2BC15, H2AC14 [SIGNOR]
178. Nucleosome: H2AC11, H4C1, H3C15, H2BC15 [SIGNOR]
179. Nucleosome: H4C1, H2AC20, H3C15, H2BC15 [SIGNOR]
180. Nucleosome: H4C1, H2AC18, H3C15, H2BC15 [SIGNOR]
181. Nucleosome: H4C1, H3C15, H2AC25, H2BC15 [SIGNOR]
182. Nucleosome: H4C1, H3C15, H2AC21, H2BC15 [SIGNOR]
183. Nucleosome: H4C1, H3C15, H2AC12, H2BC15 [SIGNOR]
184. Nucleosome: H4C1, H3C15, H2BC15, H2AC14 [SIGNOR]
185. Nucleosome: H2AC11, H4C1, H3-3A, H2BC14 [SIGNOR]
186. Nucleosome: H4C1, H3-3A, H2AC20, H2BC14 [SIGNOR]
187. Nucleosome: H4C1, H3-3A, H2AC18, H2BC14 [SIGNOR]
188. Nucleosome: H4C1, H3-3A, H2AC25, H2BC14 [SIGNOR]
189. Nucleosome: H4C1, H3-3A, H2AC21, H2BC14 [SIGNOR]
190. Nucleosome: H4C1, H3-3A, H2AC12, H2BC14 [SIGNOR]
191. Nucleosome: H4C1, H3-3A, H2AC14, H2BC14 [SIGNOR]
192. Nucleosome: H2AC11, H4C1, H3C15, H2BC14 [SIGNOR]
193. Nucleosome: H4C1, H2AC20, H3C15, H2BC14 [SIGNOR]
194. Nucleosome: H4C1, H2AC18, H3C15, H2BC14 [SIGNOR]
195. Nucleosome: H4C1, H3C15, H2AC25, H2BC14 [SIGNOR]
196. Nucleosome: H4C1, H3C15, H2AC21, H2BC14 [SIGNOR]
197. Nucleosome: H4C1, H3C15, H2AC12, H2BC14 [SIGNOR]
198. Nucleosome: H4C1, H3C15, H2AC14, H2BC14 [SIGNOR]
199. Nucleosome: H2AC11, H4C1, H3-3A, H2BC13 [SIGNOR]
200. Nucleosome: H4C1, H3-3A, H2AC20, H2BC13 [SIGNOR]
201. Nucleosome: H4C1, H3-3A, H2AC18, H2BC13 [SIGNOR]
202. Nucleosome: H4C1, H3-3A, H2AC25, H2BC13 [SIGNOR]
203. Nucleosome: H4C1, H3-3A, H2AC21, H2BC13 [SIGNOR]
204. Nucleosome: H4C1, H3-3A, H2AC12, H2BC13 [SIGNOR]
205. Nucleosome: H4C1, H3-3A, H2AC14, H2BC13 [SIGNOR]
206. Nucleosome: H2AC11, H4C1, H3C15, H2BC13 [SIGNOR]
207. Nucleosome: H4C1, H2AC20, H3C15, H2BC13 [SIGNOR]
208. Nucleosome: H4C1, H2AC18, H3C15, H2BC13 [SIGNOR]
209. Nucleosome: H4C1, H3C15, H2AC25, H2BC13 [SIGNOR]
210. Nucleosome: H4C1, H3C15, H2AC21, H2BC13 [SIGNOR]
211. Nucleosome: H4C1, H3C15, H2AC12, H2BC13 [SIGNOR]
212. Nucleosome: H4C1, H3C15, H2AC14, H2BC13 [SIGNOR]
213. H4C1, CREBBP [PDB; PDB:2rny, PDB:4n4f, PDB:4n3w]
214. Nucleosome: H2AC11, H2BC12L, H4C1, H3-3A [SIGNOR]
215. Nucleosome: H2BC12L, H4C1, H3-3A, H2AC20 [SIGNOR]
216. Nucleosome: H2BC12L, H4C1, H3-3A, H2AC18 [SIGNOR]
217. Nucleosome: H2BC12L, H4C1, H3-3A, H2AC25 [SIGNOR]
218. Nucleosome: H2BC12L, H4C1, H3-3A, H2AC21 [SIGNOR]
219. Nucleosome: H2BC12L, H4C1, H3-3A, H2AC12 [SIGNOR]
220. Nucleosome: H2BC12L, H4C1, H3-3A, H2AC14 [SIGNOR]
221. Nucleosome: H2AC11, H2BC12L, H4C1, H3C15 [SIGNOR]
222. Nucleosome: H2BC12L, H4C1, H2AC20, H3C15 [SIGNOR]
223. Nucleosome: H2BC12L, H4C1, H2AC18, H3C15 [SIGNOR]
224. Nucleosome: H2BC12L, H4C1, H3C15, H2AC25 [SIGNOR]
225. Nucleosome: H2BC12L, H4C1, H3C15, H2AC21 [SIGNOR]
226. Nucleosome: H2BC12L, H4C1, H3C15, H2AC12 [SIGNOR]
227. Nucleosome: H2BC12L, H4C1, H3C15, H2AC14 [SIGNOR]
228. Nucleosome: H2AC11, H4C1, H3-3A, H2BC20P [SIGNOR]
229. Nucleosome: H4C1, H3-3A, H2AC20, H2BC20P [SIGNOR]
230. Nucleosome: H4C1, H3-3A, H2BC20P, H2AC18 [SIGNOR]
231. Nucleosome: H4C1, H3-3A, H2BC20P, H2AC25 [SIGNOR]
232. Nucleosome: H4C1, H3-3A, H2BC20P, H2AC21 [SIGNOR]
233. Nucleosome: H4C1, H3-3A, H2BC20P, H2AC12 [SIGNOR]
234. Nucleosome: H4C1, H3-3A, H2BC20P, H2AC14 [SIGNOR]
235. Nucleosome: H2AC11, H4C1, H2BC20P, H3C15 [SIGNOR]
236. Nucleosome: H4C1, H2AC20, H2BC20P, H3C15 [SIGNOR]
237. Nucleosome: H4C1, H2BC20P, H2AC18, H3C15 [SIGNOR]
238. Nucleosome: H4C1, H2BC20P, H3C15, H2AC25 [SIGNOR]
239. Nucleosome: H4C1, H2BC20P, H3C15, H2AC21 [SIGNOR]
240. Nucleosome: H4C1, H2BC20P, H3C15, H2AC12 [SIGNOR]
241. Nucleosome: H4C1, H2BC20P, H3C15, H2AC14 [SIGNOR]
242. BRPF1 x2, H4C1 [PDB; PDB:4qyd, PDB:2rs9, PDB:5ffw]
243. MCM2 x6, H4C1 x6, H3C1 x6, ASF1A x6 [PDB; PDB:5c3i]
244. NASP x2, H4C1 x2, H3C1 x2, ASF1A x2 [PDB; PDB:7v6q]
245. H4C1 x2, BPTF x2 [PDB; PDB:3qzt, PDB:3qzv, PDB:3qzs]
246. NASP x2, H4C1 x2, H3-3A x2, ASF1B x2 [PDB; PDB:7v1m]
247. H4C1 x2, ATAD2B x2 [PDB; PDB:8uhl, PDB:8uk5, PDB:8sdx]
248. H2AC7, MCM2, H4C1 x2, H3C1 x2, SUPT16H [PDB; PDB:8yjm]
249. H2AC4 x2, H2BC11 x2, CENPA, H4C1 x2, H3-3A [PDB; PDB:3wtp]
250. H2AC4, H2BC11 x2, H2AZ1, H4C1 x2, H3-3A x2 [PDB; PDB:5b32]
251. A0A1X8XL64 x2, H2AC4 x2, H2BC11 x2, H4C1 x2 [PDB; PDB:5gxq]
252. H2BC12 x2, H2AC4 x2, H1-0, H4C1 x2, H3C1 x2 [PDB; PDB:7dbp]
253. H2AC4 x4, H2BC11 x4, H1-3, H4C1 x4, H3C1 x4 [PDB; PDB:7xx5]
254. H2AC4 x2, H2BC11 x2, H1-2, H4C1 x2, H3C1 x2 [PDB; PDB:8ke0]
255. OGG1, H4C1 x2, H2BC4 x2, H3-3A x2, H2AC6 x2 [PDB; PDB:9eoz]
256. H2BC12 x2, H2AC4 x2, SOX2, H4C1 x2, H3C15 x2 [PDB; PDB:6t7b]
257. H2AC4 x2, H2BC11 x2, H4C1 x2, H3C1 x2, KMT5A [PDB; PDB:7d1z]
258. NSD2, H2BC11 x2, H2AC11 x2, H4C1 x2, H3C1 x2 [PDB; PDB:7e8d]
259. H2BC12 x2, H2AC4 x2, H4C1 x2, SSX1, H3C15 x2 [PDB; PDB:8hr1]
260. H2BC12 x2, H2AZ1 x2, H4C1 x2, H3C1 x2, KMT5B [PDB; PDB:8jhf]
261. H2BC12 x2, H2AC4 x2, H4C1 x2, H3C1 x2, KMT5B [PDB; PDB:8jhg]
262. H2AC4 x2, H4C1 x2, H2BC4 x2, H3C1 x2, RNF168 [PDB; PDB:8u13]
263. H2AC4 x2, H2BC11 x2, GATA4, H4C1 x2, H3C1 x2 [PDB; PDB:8vg0]
264. H2BC12 x2, H2AC4 x2, H4C1 x2, H3C1 x2, CDCA7 [PDB; PDB:8yv8]
265. H2AC4 x2, H2BC11 x2, CENPA x2, H4C1 x2, CENPN [PDB; PDB:6buz]
266. H2BC12 x2, H4C1 x2, H2AC20 x2, H3C15 x2, CGAS [PDB; PDB:6y5e]
267. H2AC4 x2, H2BC11 x2, CENPA x2, H4C1 x2, KMT5A [PDB; PDB:7d20]
268. H2AC11 x2, APEX1, H4C1 x2, H2BC4 x2, H3C15 x2 [PDB; PDB:7u50]
269. H2AC11 x2, H4C1 x2, H2BC4 x2, H3C15 x2, KDM2A [PDB; PDB:7uv9]
270. H2BC11 x2, H2AZ1 x2, H4C1 x2, KMT5B, H3C15 x2 [PDB; PDB:7yrd]
271. H4C1 x4, H3C1 x4 [PDB; PDB:7y5w, PDB:7x58, PDB:7yoz, PDB:7x57]
272. TERF1 x2, H4C1 x2, H2BC4 x2, H3C1 x2, H2AC6 x2 [PDB; PDB:8ox1]
273. H2AC7, MCM2, H4C1 x2, H3C1 x2, H2BC21, SUPT16H [PDB; PDB:8yjf]
274. CENPA x4, H4C1 x4 [PDB; PDB:9gxa, PDB:3nqu, PDB:9k9l, PDB:3nqj]
275. H2AC4 x6, H2BC11 x6, CENPA x2, H4C1 x6, H3C1 x4 [PDB; PDB:6l49]
276. H2AC4 x4, H2BC11 x4, H4C1 x4, H3C1 x4, PARP2 x2 [PDB; PDB:6usj]
277. MCM2 x3, H4C1 x3, H3-3A x3, DNAJC9 x3 [PDB; PDB:7ciz, PDB:7cj0]
278. H2AC11 x2, H4C1 x2, H2BC4 x2, H3C15 x2, VRK1 x2 [PDB; PDB:7tan]
279. CDC27 x2, H2BC3 x2, H4C1 x2, H3C1 x2, H2AC18 x2 [PDB; PDB:9fgq]
280. CENPA x2, H4C1 x2, H2BC4 x2, H2AC18 x2 [PDB; PDB:6se0, PDB:6seg]
281. H2BC12 x4, H4C1 x4, H2AC18 x4, H3C15 x4, CGAS x2 [PDB; PDB:6y5d]
282. Nucleosome_H3.1 variant: H2AC4, H2BC11, H2AX, H4C1, H3C1 [SIGNOR]
283. Nucleosome_H3.1 variant: H2AC4, H2BC11, H4C1, H3C1, H2AJ [SIGNOR]
284. H2AC4 x2, H2BC11 x2, UBB, H4C1 x2, H3C1 x2, BARD1 [PDB; PDB:7lyc]
285. H2BC12 x2, H2AC4 x2, UBB, H4C1 x2, SSX2, H3C15 x2 [PDB; PDB:8hqy]
286. H2BC12 x2, H2AC4 x2, UBB, H4C1 x2, H3C1 x2, USP16 [PDB; PDB:8wg5]
287. Nucleosome_H3.1 variant: H2AC4, H2BC11, H2AB2, H4C1, H3C1 [SIGNOR]
288. Nucleosome_H3.1 variant: H2AC4, H2BC11, H2AC7, H4C1, H3C1 [SIGNOR]
289. Nucleosome_H3.1 variant: H2AC4, H2BC11, H2AB1, H4C1, H3C1 [SIGNOR]
290. Nucleosome_H3.1 variant: H2AC4, H2BC11, H4C1, H3C1, H2AZ2 [SIGNOR]
291. Nucleosome_H3.1 variant: H2AC4, H2BC11, H4C1, H3C1, H2AC6 [SIGNOR]
292. Nucleosome_H3.1 variant: H2AC4, H2BC11, H4C1, H3C1, H2AC1 [SIGNOR]
293. H2AC4 x2, H2BC11 x2, H1-4, FOXA1, H4C1 x2, H3C1 x2 [PDB; PDB:8vg2]
294. Nucleosome_H3.1 variant: H2AC4, H2BC11, H4C1, H3C1, H2AC20 [SIGNOR]
295. Nucleosome_H3.1 variant: H2AC4, H2BC11, H4C1, H3C1, H2AC18 [SIGNOR]
296. Nucleosome_H3.1 variant: H2AC4, H2BC11, H2AC11, H4C1, H3C1 [SIGNOR]
297. Nucleosome_H3.1 variant: H2AC4, H2BC11, H4C1, H3C1, H2AC25 [SIGNOR]
298. Nucleosome_H3.1 variant: H2AC4, H2BC11, H4C1, H3C1, H2AC21 [SIGNOR]
299. Nucleosome_H3.1 variant: H2AC4, H2BC11, H4C1, H3C1, H2AC12 [SIGNOR]
300. Nucleosome_H3.1 variant: H2AC4, H2BC11, H4C1, H3C1, H2AC14 [SIGNOR]
301. H4C1, ATAD2 [PDB; PDB:8sdo, PDB:4qut, PDB:8sdq, PDB:7m98, PDB:4quu]
302. H2AC4 x2, H2BC11 x2, GATA4, FOXA1, H4C1 x2, H3C1 x2 [PDB; PDB:8vg1]
303. H2AC4 x2, H2BC11 x2, H1-4, H4C1 x2, H3C1 x2 [PDB; PDB:7k5y, PDB:7k63]
304. H2BC12 x2, UBB, H2AX x2, H4C1 x2, H3C1 x2, TP53BP1 x2 [PDB; PDB:7yqk]
305. H2BC12 x2, UBE2D3, H4C1 x2, H2AC18 x2, H3C15 x2, BARD1 [PDB; PDB:7jzv]
306. H2AC4 x2, H2BC11 x2, PARP1, H4C1 x2, H3C1 x2 [PDB; PDB:7scz, PDB:7scy]
307. H2AC4 x2, H2BC11 x2, FOXA1, H4C1 x2, H3C1 x2 [PDB; PDB:8vfz, PDB:8vfy]
308. OGG1, H2AC11 x2, H4C1 x2, H2BC4 x2, H3C15 x2 [PDB; PDB:8vwv, PDB:8vwt]
309. H2BC12 x2, H2AC4 x2, UBE2D3, H4C1 x2, H3C15 x2, RNF168 [PDB; PDB:8x7k]
310. H2BC12 x2, H2AC4 x2, H4C1 x2, RPS27A x2, H3C1 x2, DOT1L [PDB; PDB:7bwd]
311. H2AC4 x2, H2BC11 x2, DEK x2, H4C1 x2, H3C1 x2 [PDB; PDB:8kd1, PDB:8kcy]
312. MYC, H2AC4 x2, H2BC11 x2, MAX, H4C1 x2, H3C1 x2, POU5F1 [PDB; PDB:8ots]
313. Nucleosome: H2BC11 x2, H4C1 x2, H3C1 x2, H2AJ x2 [PDB, SIGNOR; PDB:6kvd]
314. Nucleosome: H2AC4 x2, H2BC3 x2, H4C1 x2, H3C1 x2 [PDB, SIGNOR; PDB:3x1s]
315. Nucleosome: H2AC4 x2, H4C1 x2, H2BC4 x2, H3C1 x2 [PDB, SIGNOR; PDB:8jbx]
316. Nucleosome: H4C1 x2, H2BC4 x2, H3C1 x2, H2AC1 x2 [PDB, SIGNOR; PDB:5gt0]
317. Nucleosome: H2AC7 x2, H4C1 x2, H3C1 x2, H2BC1 x2 [PDB, SIGNOR; PDB:5gt3]
318. Nucleosome: H4C1 x2, H3C1 x2, H2BC1 x2, H2AC1 x2 [PDB, SIGNOR; PDB:5gsu]
319. H4C1 x2, H2BC4, H3C1 x2, SSRP1, H2AC6, SUPT16H [PDB; PDB:6upk, PDB:6upl]
320. H2BC11 x2, H4C1 x2, H2AC18 x2, H3C15 x2, SIRT7 [PDB; PDB:9gmk, PDB:9gmr]
321. H2AC4 x2, H2BC11 x2, DEK x2, H4C1 x2, H3-3A x2 [PDB; PDB:9l22, PDB:9l1x]
322. Nucleosome: H2AC4 x2, H2BC11 x2, H3Y1 x2, H4C1 x2 [PDB, SIGNOR; PDB:5ay8]
323. Nucleosome: H2AC4 x2, H2BC11 x2, H4C1 x2, H3-5 x2 [PDB, SIGNOR; PDB:4z5t]
324. Nucleosome: H4C1 x2, H3C1 x2, H2BC21 x2, H2AZ2 x2 [PDB, SIGNOR; PDB:6m4d]
325. CENPA x2, H4C1 x2, H2BC4 x2, CENPC x2, H2AC6 x2 [PDB; PDB:7r5r, PDB:7pii]
326. Nucleosome: H2BC11 x2, H2AZ1 x2, H4C1 x2, H3-3A x2 [PDB, SIGNOR; PDB:5b33]
327. Nucleosome: H2AC11 x2, H4C1 x2, H2BC4 x2, H3-3A x2 [PDB, SIGNOR; PDB:6r0c]
328. H2BC12 x2, RNF40, H2AC4 x2, UBE2A, H4C1 x2, H3C1 x2, RNF20 [PDB; PDB:8iej]
329. H2AC4 x2, H2BC11 x2, BRCA1, UBE2D3, H4C1 x2, H3C1 x2, BARD1 [PDB; PDB:7lyb]
330. H2BC12 x2, H2AC4 x2, UBB, H4C1 x2, H3C15 x2, DOT1L [PDB; PDB:7xcr, PDB:7xct]
331. H2BC12 x2, H2AC4 x2, BRCA1, UBE2D3, H4C1 x2, H3C15 x2, BARD1 [PDB; PDB:8grq]
332. MutS-alpha-histone H4 complex: MSH2, MSH6, H4C1 x14 [Compleat; PMID 15753043]
333. H2AC4 x2, H2BC11 x2, SOX2, H4C1 x2, H3C1 x2, POU5F1 [PDB; PDB:6yov, PDB:6t90]
334. UBB, H1-4, H2AC7 x2, H4C1 x2, H3C1 x2, H2BC21 x2, ASXL1, BAP1 [PDB; PDB:8h1t]
335. H4C1 x4, H3C1 x4, CHAF1A, CHAF1B [PDB; PDB:8j6t, PDB:7y60, PDB:8j6s, PDB:7y61]
336. H2BC12 x2, H2AC4 x2, UBB, BMI1, H4C1 x2, UBE2D2, H3C1 x2, RNF2 [PDB; PDB:8grm]
337. RNF40, H2BC11 x2, H2AC11 x2, H4C1 x2, H3C1 x2, RNF20 [PDB; PDB:8gui, PDB:8guj]
338. BANF1 x2, LMNA, H2AC4 x2, H2BC11 x2, H4C1 x2, H3C1 x2 [PDB; PDB:9j8n, PDB:9j8m]
339. H2AC4 x4, H2BC11 x4, H4C1 x4, H3C1 x4, H1-10 [PDB; PDB:8yti, PDB:7k60, PDB:6l9z]
340. CENPA x2, H4C1 x2, CENPC x2, H2BC18 x2, H2AC6 x2, CENPN [PDB; PDB:6mup, PDB:6muo]
341. CENPA x2, H4C1 x2, H2BC4 x2, CENPC, H2AC18 x2 [PDB; PDB:6see, PDB:6se6, PDB:6sef]
342. H2BC12 x2, H2AC4 x2, SOX11, H4C1 x2, H3C15 x2 [PDB; PDB:6t7c, PDB:6t7a, PDB:6t7d]
343. H2AC4 x2, H2BC11 x2, H4C1 x2, H3C1 x2, CREBBP [PDB; PDB:8han, PDB:8ham, PDB:8hal]
344. BANF1 x4, LMNA x2, H2AC4 x4, H2BC11 x4, H4C1 x4, H3C1 x4, H1-1 x2 [PDB; PDB:9j8o]
345. Nucleosome: H2AC4 x2, H4C1 x2, H3C1 x2, H2BW1 x2 [PDB, SIGNOR; PDB:8jcd, PDB:8jcc]
346. Nucleosome: H2AC4 x2, H4C1 x2, H3C1 x2, H2BC1 x2 [PDB, SIGNOR; PDB:8vlr, PDB:3wkj]
347. BRD4 x4, H4C1 x2 [PDB; PDB:3uvy, PDB:3uvw, PDB:3uw9, PDB:3uvx, PDB:8b5b, PDB:8b5c]
348. H2AC4 x4, H2BC11 x4, H4C1 x4, H3C1 x4, CGAS x2 [PDB; PDB:7ccq, PDB:7c0m, PDB:7ccr]
349. Nucleosome: H2AB2 x2, H4C1 x2, H3C1 x2, H2BC21 x2 [PDB, SIGNOR; PDB:6m4g, PDB:6m4h]
350. H4C1 x4, KMT5A x4 [PDB; PDB:5teg, PDB:3f9w, PDB:1zkk, PDB:3f9x, PDB:3f9y, PDB:3f9z]
351. H2BC12 x2, H2AC4 x2, H1-0, UBE2D3, H4C1 x2, RPS27A, H3C15 x2, RNF168 [PDB; PDB:9ipu]
352. Histone-2-Histone-4-ASF1-MCM2 complex: MCM2, H4C1, H3C1, SRSF1 [CORUM; PMID 26186914]
353. H2AC4 x2, UBB, H4C1 x2, H2BC4 x2, H3C1 x2, RNF168 [PDB; PDB:8txv, PDB:8txx, PDB:8txw]
354. H2BC12 x2, H2AC4 x2, UBE2D3, H4C1 x2, RPS27A, H3C15 x2, RNF168 [PDB; PDB:8x7i, PDB:8x7j]
355. H4C1 x2, ELOC, ELOB, SPSB3, H3C15 x2, CGAS, H2BC9, H2AC12, H2BC15, H2AC14 [PDB; PDB:8ol1]
356. Nucleosome_H3.1 variant: H2AC4, H2BC11 x2, H2AZ1, H4C1 x2, H3C1 x2 [PDB, SIGNOR; PDB:5b31]
357. CENPA x2, H4C1 x2, H2BC4 x2, H2AC6 x2, CENPN [PDB; PDB:7u4d, PDB:6c0w, PDB:7u47, PDB:7u46]
358. Nucleosome: H2BC11 x2, H2AX x2, H4C1 x2, H3C1 x2 [PDB, SIGNOR; PDB:6k1k, PDB:6k1j, PDB:6k1i]
359. H4C1 x2, BRD9 x2 [PDB; PDB:4yyi, PDB:4yyj, PDB:4yyg, PDB:4yy6, PDB:4yyd, PDB:4yyh, PDB:4yyk]
360. Nucleosome: H2AC4 x2, H2BC11 x2, H4C1 x2, H3-3A x2 [PDB, SIGNOR; PDB:5x7x, PDB:3av2, PDB:8kb5]
361. H4C1 x2, H3C1 x2, RBBP4 x2, CHAF1A x2, CHAF1B x2 [PDB; PDB:7y5u, PDB:8iqf, PDB:8iqg, PDB:7y5v]
362. H4C1 x2, H3C1 x2, POU5F1 x3, H2AC20 x2, H2BC21 x2 [PDB; PDB:8sps, PDB:7u0g, PDB:8spu, PDB:7u0i]
363. H2AC4 x2, H2BC11 x2, H4C1 x2, H3C1 x2, INO80B, ACTR5, INO80, RUVBL2 x3, RUVBL1 x3 [PDB; PDB:6hts]
364. POLB, H2AC11 x2, H4C1 x2, H2BC4 x2, H3C15 x2 [PDB; PDB:9dwk, PDB:9dwm, PDB:9dwi, PDB:9dwg, PDB:9dwh]
365. CENP-A-histone H4 heterodimer- HJURP complex: CENPA, H4C1, HJURP [CORUM, PDB; PMID 21478274; PDB:3r45]
366. H4C1 x2, H3-3A x2, DAXX x2 [PDB; PDB:4hga, PDB:4h9s, PDB:4h9p, PDB:4h9n, PDB:4h9r, PDB:4h9q, PDB:4h9o]
367. H2AC4 x2, H2BC11 x2, H4C1 x2, H3C1 x2, RAD51 x9 [PDB; PDB:8jnf, PDB:8jne, PDB:8jnd, PDB:8xbt, PDB:8xbu]
368. Nucleosome: H4C1 x2, H3C1 x2, H2AC20 x2, H2BC21 x2 [PDB, SIGNOR; PDB:8dk5, PDB:7u0j, PDB:8evg, PDB:8syp]
369. H2AC4 x2, H2BC11 x2, H4C1 x2, H3C1 x2, DDB1, DDB2 [PDB; PDB:6r90, PDB:6r91, PDB:6r8y, PDB:6r92, PDB:6r8z]
370. H2AC4 x2, H2BC11 x2, H4C1 x2, H3C1 x2, INO80C, INO80B, ACTR5, INO80, RUVBL2 x3, RUVBL1 x3 [PDB; PDB:7zi4]
371. H2AC4 x2, H2BC11 x2, H4C1 x2, H3C1 x2, EP300 [PDB; PDB:8hak, PDB:7w9v, PDB:8hai, PDB:8hah, PDB:8hag, PDB:8haj]
372. Histone H3.3 complex: HAT1, NASP, HIRA, H4C1, H3-3A, RBBP4, IPO4, ASF1B, ASF1A [CORUM, Compleat; PMID 14718166]
373. core-histone (H2A/H2B/H3/H4)-TDIF2-TDT complex: DNTT, H4C1, H3C1, H2AC20, H2BC21, DNTTIP2 [CORUM; PMID 12786946]
374. TP53 x4, H2AC4 x2, H2BC11 x2, H4C1 x2, H3C1 x2 [PDB; PDB:7xzx, PDB:7xzz, PDB:9r2q, PDB:9r2p, PDB:9r2m, PDB:9r04]
375. Nucleosome: H2BC11 x2, H4C1 x2, H3C1 x2, H2AZ2 x2 [ComplexPortal, PDB, SIGNOR; PMID 24311584, 14755292; PDB:3waa]
376. Nucleosome: H2AC4 x2, H2BC11 x2, H4C1 x2, H3-4 x2 [ComplexPortal, PDB, SIGNOR; PMID 14755292, 20498094; PDB:3a6n]
377. H2AX complex II: NPM1, HSPA5, H2AX, YBX3, CALR, H2BC3, H4C1, H2BC26, PTCD3, H2BC14 [CORUM, Compleat; PMID 16522924]
378. MASH1 promoter-coactivator complex: PARP1, SRC, POLR2A, H4C1, H3C1, HES1, NONO, CREBBP, KAT2B [CORUM; PMID 15607978]
379. Histone H3.1 complex: HAT1, NASP, H4C1, H3C1, RBBP4, CHAF1A, CHAF1B, IPO4, ASF1B, ASF1A [CORUM, Compleat; PMID 14718166]
380. Nucleosome: H2BC12 x2, H2AC4 x2, H4C1 x2, H3C15 x2 [PDB, SIGNOR; PDB:7pff, PDB:6t79, PDB:7pev, PDB:7pew, PDB:7pey, PDB:7pf4]
381. H2AC4 x8, H2BC11 x8, H1-0 x2, H4C1 x8, H3C1 x8 [PDB; PDB:6lab, PDB:7cow, PDB:6la9, PDB:6la2, PDB:6la8, PDB:7k5x, PDB:7xvl, PDB:7xx6]
382. Nucleosome: H2BC11 x2, H2AZ1 x2, H4C1 x2, H3C1 x2 [ComplexPortal, PDB, SIGNOR; PMID 24311584, 14755292; PDB:6jou, PDB:5z30, PDB:3wa9]
383. MASH1 promoter-coactivator complex: PARP1, SRC, POLR2A, H4C1, H3C1, H3-3A, HES1, NONO, H3C15, CREBBP, KAT2B [Compleat; PMID 15607978]
384. H2BC12 x8, H2AC4 x8, H1-4 x2, H4C1 x8, H3C15 x8 [PDB; PDB:7pfw, PDB:7peu, PDB:7pf5, PDB:7pf3, PDB:7pez, PDB:7pet, PDB:7pfd, PDB:7pf6]
385. Codanin-1-Asf1–histone H3.1-histone H4–importin-4 complex,  cytosolic: H4C1, H3C1, CDAN1, IPO4, ASF1A [CORUM; PMID 22407294]
386. H2AC4 x2, H2BC11 x2, UBE2D3, H4C1 x2, H3C1 x2, RNF168 [PDB; PDB:8smz, PDB:8sn0, PDB:8sn2, PDB:8u14, PDB:8smw, PDB:8sn1, PDB:8smx, PDB:8smy]
387. ACTL6A, SMARCA4, ACTB, H4C1 x2, H2BC4 x2, H3C1 x2, SMARCB1, ARID2, PBRM1, SMARCC2 x2, PHF10, H2AC6 x2, SMARCE1, SMARCD1, BRD7 [PDB; PDB:7y8r]
388. CENPA x2, H4C1 x2, H2BC4 x2, CENPC x2, ITGB3BP, CENPP, CENPU, CENPQ, CENPL, CENPI, H2AC6 x2, CENPN, CENPK, CENPO, CENPH, CENPM [PDB; PDB:7yyh]
389. RNA polymerase I upstream activating factor complex: H4C1 x14, H3C1 x9, H3-3A x2, H3-4, H3-5, H3C15 x3, SMARCD1, H4C7 [Compleat; PMID 11500378]
390. Nucleosome: H2AC11 x2, H4C1 x2, H2BC4 x2, H3C15 x2 [PDB, SIGNOR; PDB:8vwu, PDB:9dwj, PDB:8vws, PDB:7u52, PDB:7u51, PDB:9dwl, PDB:9dwf, PDB:7u53]
391. H2AC4 x2, H2BC11 x2, UBB, UBE2D3, H4C1 x2, H3C1 x2, RNF168 [PDB; PDB:8sn4, PDB:8sn3, PDB:8sn5, PDB:8sn8, PDB:8sna, PDB:8sn9, PDB:8sn7, PDB:8sn6]
392. H3.1 com: HAT1, PARP1, TOP1, TOP2A, XRCC5, NASP, H4C1, H3C1, PRKDC, RBBP4, CHAF1A, CHAF1B, RBBP7, IPO4, ASF1B, ASF1A [Compleat; PMID 14718166, 20504901]
393. Nucleosome: H2BC11 x2, H2AC11 x2, H4C1 x2, H3C1 x2 [ComplexPortal, PDB, SIGNOR; PMID 28104852, 15951514, 14755292, 38519511, 21812398; PDB:8GUK, PDB:8guk]
394. CENP-A nucleosomal complex: CENPB, H2BC3, CENPA, H4C1, CENPC, SSRP1, CENPL, HJURP, CENPI, CENPT, CENPN, H2AC1, RSF1, CENPH, SUPT16H [CORUM; PMID 27499292]
395. ZNHIT1, YEATS4, ACTL6A, ACTB x2, H4C1 x2, H2BC4 x2, H3C1 x2, VPS72, SRCAP, H2AC6 x2, ACTR6, DMAP1, RUVBL2 x3, RUVBL1 x3 [PDB; PDB:8x1c, PDB:8x19, PDB:8x15]
396. POLR2D, H2AC4 x2, H2BC11 x2, POLR2C, POLR2E, POLR2A, POLR2B, POLR2I, POLR2H, POLR2J, POLR2K, POLR2F, POLR2G, H4C1 x2, POLR2L, H3C1 x2 [PDB; PDB:8xrj, PDB:8xvs]
397. CENP-A nucleosome: H2AC4 x2, H2BC11 x2, CENPA x2, H4C1 x2 [ComplexPortal, PDB, SIGNOR; PMID 23324462, 14755292, 18097444; PDB:6e0c, PDB:6e0p, PDB:3an2, PDB:6o1d]
398. Nucleosome: H2AC4 x2, H2BC11 x2, H4C1 x2, H3C15 x2 [ComplexPortal, PDB, SIGNOR; PMID 26694698, 14755292; PDB:8jlb, PDB:8jld, PDB:5b40, PDB:5b0z, PDB:3av1, PDB:5b0y]
399. H2AX complex, isolated from cells without IR exposure: HNRNPR, SSB, NPM1, HSPA5, PABPC1, H2AX, CALR, P62158, H4C1, SSRP1, H2BC26, EIF3L, SUPT16H [CORUM; PMID 16522924]
400. H2AX complex, isolated from cells without IR exposure: HNRNPR, SSB, NPM1, CALM3, HSPA5, PABPC1, H2AX, CALR, H4C1, SSRP1, H2BC26, EIF3L, SUPT16H [Compleat; PMID 16522924]
401. H3.3 com: HAT1, PARP1, TOP2A, XRCC5, ATRX, NASP, HIRA, H4C1, PRKDC, H3-3A, RBBP4, RBBP7, IPO4, UBN1, ASF1B, DAXX, PARP2, ASF1A, CABIN1 [Compleat; PMID 14718166, 20504901]
402. CENPX, CENPA x2, H4C1 x2, H2BC4 x2, CENPC x2, ITGB3BP, CENPW, CENPP, CENPU, CENPQ, CENPL, CENPS, CENPI, H2AC6 x2, CENPT, CENPN, CENPK, CENPO, CENPH, CENPM [PDB; PDB:7ywx]
403. Nucleosome: H4C1 x2, H2BC4, H3C1 x2, H2AC6 [ComplexPortal, PDB, SIGNOR; PMID 37384673, 37624885, 33856458, 14755292, 31216039; PDB:8oos, PDB:8ox0, PDB:8OX0, PDB:8OOA, PDB:8ooa]
404. Nucleosome: H2AC4 x2, H2BC11 x2, H4C1 x2, H3C1 x2 [ComplexPortal, PDB, SIGNOR; PMID 14755292, 21812398; PDB:5av5, PDB:3w98, PDB:3azn, PDB:6hkt, PDB:8y3e, PDB:3w96, PDB:5b24, PDB:5gse]
405. Nucleosome: H2BC12 x2, H2AC4 x2, H4C1 x2, H3C1 x2 [ComplexPortal, PDB, SIGNOR; PMID 15951514, 14755292, 21812398, 28104852; PDB:7va4, PDB:2CV5, PDB:7v96, PDB:2cv5, PDB:7v9j, PDB:7v9k, PDB:6l9h, PDB:6ke9]
406. HT_SC_Cluster22: HAT1, H2AC4 x2, H2AC11 x5, H2AX, H2AC7, H4C1 x14, H3C1 x9, H3-3A x2, RBBP4, RBBP7, H3-4, H2AC20, H2AC18 x2, H3-5, H3C15 x3, H2AC25, H2AC21, H2AC6, H2AC12, H2AC1, H4C7, H2AC14, H2AJ, TRIM8, HMG20A [Compleat]
407. Nucleosomal protein complex: H2BC12, H2AC4 x2, H2BC11, H2AC11 x5, H2BW2, H2AX, H2AC7, H2BC17, H2BC3, H2BC5, H4C1 x14, H2BC4 x5, H3C1 x9, H3-3A x2, H3-4, H2AC20, H2BC21, H2BC18, H2AC18 x2, H3-5, H3C15 x3, H2AC25, H2BW1, H2AC21, H2BC26, H2AC6, H2BC9, H2BC1, H2AC12, H2AC1, H4C7, H2BC15, H2AC14, H2BC14, H2BC13, H2AJ [Compleat; PMID 9256430]
408. Htz1 coms: POTEF, ZNHIT1, H2BC12, ACTL6B, YEATS4, ACTL6A, H2AC4 x2, H2BC11, H2AZ1, H2AC11 x5, H2BW2, POTEI, POTEJ, H2AX, H2AC7, H2BC17, H2BC3, NAP1L1, H2BC5, ACTB, ACTA2, H4C1 x14, H2BC4 x5, ACTG1, ACTG2, ACTC1, ACTA1, H3C1 x9, H3-3A x2, VPS72, H3-4, H2AC20, H2BC21, ACTBL2, H2BC18, H2AC18 x2, H3-5, POTEE, SRCAP, H3C15 x3, H2AZ2, H2AC25, H2BW1, H2AC21, H2BC26, H2AC6, H2BC9, H2BC1, H2AC12, EP400, NAP1L5, H2AC1, NAP1L3, H4C7, NAP1L4, H2BC15, H2AC14, H2BC14, H2BC13, H2AJ, ACTR6, DMAP1, CFDP1, YEATS2, NAP1L2, RUVBL2, RUVBL1 [Compleat; PMID 14645854]